Organism: Homo sapiens
Source: CORUM
Cell line: HeLa cells
Purification: affinity chromatography technology; anti bait coimmunoprecipitation; cosedimentation through density gradient
Reference: PMID 14759373

Subunits (2):
- NPM1 (nucleophosmin 1): Nucleophosmin
- CTCF (CCCTC-binding factor): Transcriptional repressor CTCF

Complex: CTCF-nucleophosmin complex
CTCF and nucleophosmin work together as insularors blocking enhancer activity.
Functions: chromatin binding; nucleus; chromatin remodeling; regulation of DNA-templated transcription
